Andrographis paniculata extract (part 1 of 2)
Rattus norvegicus, Comparative Toxicogenomics Database, MeSH C000713167

Interactions in context:
- [dan-shen root extract co-treated with Andrographis paniculata extract] inhibits the reaction [[Oxygen deficiency co-treated with Blood Glucose deficiency co-treated with Particulate Matter] results in decreased expression of ANGPTL7 mRNA] (PMID 33729688)
- [dan-shen root extract co-treated with Andrographis paniculata extract] results in increased expression of ANKLE1 mRNA (PMID 33729688)
- [dan-shen root extract co-treated with Andrographis paniculata extract] results in increased expression of ANLN mRNA (PMID 33729688)
- [dan-shen root extract co-treated with Andrographis paniculata extract] results in increased expression of ANPEP mRNA (PMID 33729688)
- [dan-shen root extract co-treated with Andrographis paniculata extract] results in increased expression of ARHGAP11A mRNA (PMID 33729688)
- [dan-shen root extract co-treated with Andrographis paniculata extract] results in increased expression of ARHGEF39 mRNA (PMID 33729688)
- [dan-shen root extract co-treated with Andrographis paniculata extract] inhibits the reaction [[Oxygen deficiency co-treated with Blood Glucose deficiency co-treated with Particulate Matter] results in decreased expression of ARL2BP mRNA] (PMID 33729688)
- [dan-shen root extract co-treated with Andrographis paniculata extract] results in increased expression of ASPM mRNA (PMID 33729688)
- [dan-shen root extract co-treated with Andrographis paniculata extract] inhibits the reaction [[Oxygen deficiency co-treated with Blood Glucose deficiency co-treated with Particulate Matter] results in decreased expression of AURKB mRNA] (PMID 33729688)
- [dan-shen root extract co-treated with Andrographis paniculata extract] inhibits the reaction [[Oxygen deficiency co-treated with Blood Glucose deficiency co-treated with Particulate Matter] results in decreased expression of BCL2L11 mRNA] (PMID 33729688)
- [dan-shen root extract co-treated with Andrographis paniculata extract] results in increased expression of BIRC5 mRNA (PMID 33729688)
- [dan-shen root extract co-treated with Andrographis paniculata extract] results in increased expression of BRIP1 mRNA (PMID 33729688)
- [dan-shen root extract co-treated with Andrographis paniculata extract] inhibits the reaction [[Oxygen deficiency co-treated with Blood Glucose deficiency co-treated with Particulate Matter] results in decreased expression of BST2 mRNA] (PMID 33729688)
- [dan-shen root extract co-treated with Andrographis paniculata extract] inhibits the reaction [[Oxygen deficiency co-treated with Blood Glucose deficiency co-treated with Particulate Matter] results in decreased expression of BUB1 mRNA] (PMID 33729688)
- [dan-shen root extract co-treated with Andrographis paniculata extract] inhibits the reaction [[Oxygen deficiency co-treated with Blood Glucose deficiency co-treated with Particulate Matter] results in decreased expression of BUB1B mRNA] (PMID 33729688)
- [dan-shen root extract co-treated with Andrographis paniculata extract] results in increased expression of C3AR1 mRNA (PMID 33729688)
- [dan-shen root extract co-treated with Andrographis paniculata extract] inhibits the reaction [[Oxygen deficiency co-treated with Blood Glucose deficiency co-treated with Particulate Matter] results in increased expression of CASP1 mRNA] (PMID 33729688)
- [dan-shen root extract co-treated with Andrographis paniculata extract] inhibits the reaction [[Oxygen deficiency co-treated with Blood Glucose deficiency co-treated with Particulate Matter] results in increased expression of CASP1 protein] (PMID 33729688)
- [dan-shen root extract co-treated with Andrographis paniculata extract] inhibits the reaction [[Oxygen deficiency co-treated with Blood Glucose deficiency co-treated with Particulate Matter] results in increased expression of and results in increased secretion of CCL2 protein] (PMID 33729688)
- [dan-shen root extract co-treated with Andrographis paniculata extract] inhibits the reaction [[Oxygen deficiency co-treated with Blood Glucose deficiency co-treated with Particulate Matter] results in decreased expression of CCNA2 mRNA] (PMID 33729688)
- [dan-shen root extract co-treated with Andrographis paniculata extract] inhibits the reaction [[Oxygen deficiency co-treated with Blood Glucose deficiency co-treated with Particulate Matter] results in decreased expression of CCNB1 mRNA] (PMID 33729688)
- [dan-shen root extract co-treated with Andrographis paniculata extract] results in increased expression of CD180 mRNA (PMID 33729688)
- [dan-shen root extract co-treated with Andrographis paniculata extract] results in increased expression of CD300LF mRNA (PMID 33729688)
- [dan-shen root extract co-treated with Andrographis paniculata extract] results in increased expression of CD68 mRNA (PMID 33729688)
- [dan-shen root extract co-treated with Andrographis paniculata extract] inhibits the reaction [[Oxygen deficiency co-treated with Blood Glucose deficiency co-treated with Particulate Matter] results in decreased expression of CD8A mRNA] (PMID 33729688)
- [dan-shen root extract co-treated with Andrographis paniculata extract] inhibits the reaction [[Oxygen deficiency co-treated with Blood Glucose deficiency co-treated with Particulate Matter] results in decreased expression of CDC20 mRNA] (PMID 33729688)
- [dan-shen root extract co-treated with Andrographis paniculata extract] inhibits the reaction [[Oxygen deficiency co-treated with Blood Glucose deficiency co-treated with Particulate Matter] results in decreased expression of CDC45 mRNA] (PMID 33729688)
- [dan-shen root extract co-treated with Andrographis paniculata extract] inhibits the reaction [[Oxygen deficiency co-treated with Blood Glucose deficiency co-treated with Particulate Matter] results in decreased expression of CDCA2 mRNA] (PMID 33729688)
- [dan-shen root extract co-treated with Andrographis paniculata extract] results in increased expression of CDCA3 mRNA (PMID 33729688)
- [dan-shen root extract co-treated with Andrographis paniculata extract] results in increased expression of CDCA5 mRNA (PMID 33729688)
- [dan-shen root extract co-treated with Andrographis paniculata extract] results in increased expression of CDCA8 mRNA (PMID 33729688)
- [dan-shen root extract co-treated with Andrographis paniculata extract] inhibits the reaction [[Oxygen deficiency co-treated with Blood Glucose deficiency co-treated with Particulate Matter] results in decreased expression of CDK1 mRNA] (PMID 33729688)
- [dan-shen root extract co-treated with Andrographis paniculata extract] results in increased expression of CDKN3 mRNA (PMID 33729688)
- [dan-shen root extract co-treated with Andrographis paniculata extract] inhibits the reaction [[Oxygen deficiency co-treated with Blood Glucose deficiency co-treated with Particulate Matter] results in decreased expression of CENPE mRNA] (PMID 33729688)
- [dan-shen root extract co-treated with Andrographis paniculata extract] inhibits the reaction [[Oxygen deficiency co-treated with Blood Glucose deficiency co-treated with Particulate Matter] results in decreased expression of CENPF mRNA] (PMID 33729688)
- [dan-shen root extract co-treated with Andrographis paniculata extract] results in increased expression of CENPM mRNA (PMID 33729688)
- [dan-shen root extract co-treated with Andrographis paniculata extract] results in increased expression of CENPT mRNA (PMID 33729688)
- [dan-shen root extract co-treated with Andrographis paniculata extract] results in increased expression of CENPW mRNA (PMID 33729688)
- [dan-shen root extract co-treated with Andrographis paniculata extract] inhibits the reaction [[Oxygen deficiency co-treated with Blood Glucose deficiency co-treated with Particulate Matter] results in decreased expression of CEP55 mRNA] (PMID 33729688)
- [dan-shen root extract co-treated with Andrographis paniculata extract] inhibits the reaction [[Oxygen deficiency co-treated with Blood Glucose deficiency co-treated with Particulate Matter] results in decreased expression of CES2A mRNA] (PMID 33729688)
- [dan-shen root extract co-treated with Andrographis paniculata extract] results in increased expression of CFAP44 mRNA (PMID 33729688)
- [dan-shen root extract co-treated with Andrographis paniculata extract] results in increased expression of CHAF1B mRNA (PMID 33729688)
- [dan-shen root extract co-treated with Andrographis paniculata extract] inhibits the reaction [[Oxygen deficiency co-treated with Blood Glucose deficiency co-treated with Particulate Matter] results in decreased expression of CHRDL1 mRNA] (PMID 33729688)
- [dan-shen root extract co-treated with Andrographis paniculata extract] results in increased expression of CIP2A mRNA (PMID 33729688)
- [dan-shen root extract co-treated with Andrographis paniculata extract] results in increased expression of CKAP2 mRNA (PMID 33729688)
- [dan-shen root extract co-treated with Andrographis paniculata extract] inhibits the reaction [[Oxygen deficiency co-treated with Blood Glucose deficiency co-treated with Particulate Matter] results in decreased expression of CKAP2L mRNA] (PMID 33729688)
- [dan-shen root extract co-treated with Andrographis paniculata extract] results in increased expression of CKS2 mRNA (PMID 33729688)
- [dan-shen root extract co-treated with Andrographis paniculata extract] results in increased expression of CLDN5 mRNA (PMID 33729688)
- [dan-shen root extract co-treated with Andrographis paniculata extract] results in increased expression of CLEC2DL1 mRNA (PMID 33729688)
- [dan-shen root extract co-treated with Andrographis paniculata extract] results in increased expression of CLEC4A1 mRNA (PMID 33729688)
- [dan-shen root extract co-treated with Andrographis paniculata extract] results in increased expression of CLEC4A3 mRNA (PMID 33729688)
- [dan-shen root extract co-treated with Andrographis paniculata extract] inhibits the reaction [[Oxygen deficiency co-treated with Blood Glucose deficiency co-treated with Particulate Matter] results in decreased expression of CMPK2 mRNA] (PMID 33729688)
- [dan-shen root extract co-treated with Andrographis paniculata extract] inhibits the reaction [[Oxygen deficiency co-treated with Blood Glucose deficiency co-treated with Particulate Matter] results in decreased expression of COL1A1 mRNA] (PMID 33729688)
- [dan-shen root extract co-treated with Andrographis paniculata extract] inhibits the reaction [[Oxygen deficiency co-treated with Blood Glucose deficiency co-treated with Particulate Matter] results in decreased expression of CRYL1 mRNA] (PMID 33729688)
- [dan-shen root extract co-treated with Andrographis paniculata extract] results in increased expression of CX3CR1 mRNA (PMID 33729688)
- [dan-shen root extract co-treated with Andrographis paniculata extract] inhibits the reaction [[Oxygen deficiency co-treated with Blood Glucose deficiency co-treated with Particulate Matter] results in decreased expression of CXCL10 mRNA] (PMID 33729688)
- [dan-shen root extract co-treated with Andrographis paniculata extract] inhibits the reaction [[Oxygen deficiency co-treated with Blood Glucose deficiency co-treated with Particulate Matter] results in decreased expression of CYS1 mRNA] (PMID 33729688)
- [dan-shen root extract co-treated with Andrographis paniculata extract] results in increased expression of DCX mRNA (PMID 33729688)
- [dan-shen root extract co-treated with Andrographis paniculata extract] results in increased expression of DEPDC1 mRNA (PMID 33729688)
- [dan-shen root extract co-treated with Andrographis paniculata extract] inhibits the reaction [[Oxygen deficiency co-treated with Blood Glucose deficiency co-treated with Particulate Matter] results in decreased expression of DHX58 mRNA] (PMID 33729688)
- [dan-shen root extract co-treated with Andrographis paniculata extract] inhibits the reaction [[Oxygen deficiency co-treated with Blood Glucose deficiency co-treated with Particulate Matter] results in decreased expression of DIAPH3 mRNA] (PMID 33729688)
- [dan-shen root extract co-treated with Andrographis paniculata extract] inhibits the reaction [[Oxygen deficiency co-treated with Blood Glucose deficiency co-treated with Particulate Matter] results in decreased expression of DLGAP5 mRNA] (PMID 33729688)
- [dan-shen root extract co-treated with Andrographis paniculata extract] results in increased expression of DNASE1L3 mRNA (PMID 33729688)
- [dan-shen root extract co-treated with Andrographis paniculata extract] inhibits the reaction [[Oxygen deficiency co-treated with Blood Glucose deficiency co-treated with Particulate Matter] results in decreased expression of DTX3L mRNA] (PMID 33729688)
- [dan-shen root extract co-treated with Andrographis paniculata extract] results in increased expression of DUSP18 mRNA (PMID 33729688)
- [dan-shen root extract co-treated with Andrographis paniculata extract] results in increased expression of E2F8 mRNA (PMID 33729688)
- [dan-shen root extract co-treated with Andrographis paniculata extract] results in increased expression of ECT2 mRNA (PMID 33729688)
- [dan-shen root extract co-treated with Andrographis paniculata extract] inhibits the reaction [[Oxygen deficiency co-treated with Blood Glucose deficiency co-treated with Particulate Matter] results in decreased expression of EGFL6 mRNA] (PMID 33729688)
- [dan-shen root extract co-treated with Andrographis paniculata extract] inhibits the reaction [[Oxygen deficiency co-treated with Blood Glucose deficiency co-treated with Particulate Matter] results in decreased expression of EIF2AK2 mRNA] (PMID 33729688)
- [dan-shen root extract co-treated with Andrographis paniculata extract] inhibits the reaction [[Oxygen deficiency co-treated with Blood Glucose deficiency co-treated with Particulate Matter] results in decreased expression of EME1 mRNA] (PMID 33729688)
- [dan-shen root extract co-treated with Andrographis paniculata extract] inhibits the reaction [[Oxygen deficiency co-treated with Blood Glucose deficiency co-treated with Particulate Matter] results in decreased expression of EPHX1 mRNA] (PMID 33729688)
- [dan-shen root extract co-treated with Andrographis paniculata extract] inhibits the reaction [[Oxygen deficiency co-treated with Blood Glucose deficiency co-treated with Particulate Matter] results in decreased expression of EPSTI1 mRNA] (PMID 33729688)
- [dan-shen root extract co-treated with Andrographis paniculata extract] results in increased expression of ERCC6L mRNA (PMID 33729688)
- [dan-shen root extract co-treated with Andrographis paniculata extract] results in increased expression of ESCO2 mRNA (PMID 33729688)
- [dan-shen root extract co-treated with Andrographis paniculata extract] results in increased expression of ESPL1 mRNA (PMID 33729688)
- [dan-shen root extract co-treated with Andrographis paniculata extract] results in increased expression of EXO1 mRNA (PMID 33729688)
- [dan-shen root extract co-treated with Andrographis paniculata extract] results in increased expression of FAAH mRNA (PMID 33729688)
- [dan-shen root extract co-treated with Andrographis paniculata extract] inhibits the reaction [[Oxygen deficiency co-treated with Blood Glucose deficiency co-treated with Particulate Matter] results in decreased expression of FAM111A mRNA] (PMID 33729688)
- [dan-shen root extract co-treated with Andrographis paniculata extract] results in increased expression of FAM83D mRNA (PMID 33729688)
- [dan-shen root extract co-treated with Andrographis paniculata extract] results in increased expression of FANCD2 mRNA (PMID 33729688)
- [dan-shen root extract co-treated with Andrographis paniculata extract] results in increased expression of FBLN2 mRNA (PMID 33729688)
- [dan-shen root extract co-treated with Andrographis paniculata extract] inhibits the reaction [[Oxygen deficiency co-treated with Blood Glucose deficiency co-treated with Particulate Matter] results in decreased expression of FBXO39 mRNA] (PMID 33729688)
- [dan-shen root extract co-treated with Andrographis paniculata extract] inhibits the reaction [[Oxygen deficiency co-treated with Blood Glucose deficiency co-treated with Particulate Matter] results in decreased expression of FBXW10 mRNA] (PMID 33729688)
- [dan-shen root extract co-treated with Andrographis paniculata extract] inhibits the reaction [[Oxygen deficiency co-treated with Blood Glucose deficiency co-treated with Particulate Matter] results in decreased expression of FCGR3A mRNA] (PMID 33729688)
- [dan-shen root extract co-treated with Andrographis paniculata extract] inhibits the reaction [[Oxygen deficiency co-treated with Blood Glucose deficiency co-treated with Particulate Matter] results in decreased expression of FCRL2 mRNA] (PMID 33729688)
- [dan-shen root extract co-treated with Andrographis paniculata extract] results in increased expression of FOLR2 mRNA (PMID 33729688)
- [dan-shen root extract co-treated with Andrographis paniculata extract] inhibits the reaction [[Oxygen deficiency co-treated with Blood Glucose deficiency co-treated with Particulate Matter] results in decreased expression of FOXM1 mRNA] (PMID 33729688)
- [dan-shen root extract co-treated with Andrographis paniculata extract] inhibits the reaction [[Oxygen deficiency co-treated with Blood Glucose deficiency co-treated with Particulate Matter] results in decreased expression of GABRB2 mRNA] (PMID 33729688)
- [dan-shen root extract co-treated with Andrographis paniculata extract] results in increased expression of GAS2L3 mRNA (PMID 33729688)
- [dan-shen root extract co-treated with Andrographis paniculata extract] inhibits the reaction [[Oxygen deficiency co-treated with Blood Glucose deficiency co-treated with Particulate Matter] results in decreased expression of GBP2 mRNA] (PMID 33729688)
- [dan-shen root extract co-treated with Andrographis paniculata extract] inhibits the reaction [[Oxygen deficiency co-treated with Blood Glucose deficiency co-treated with Particulate Matter] results in decreased expression of GBP4 mRNA] (PMID 33729688)
- [dan-shen root extract co-treated with Andrographis paniculata extract] inhibits the reaction [[Oxygen deficiency co-treated with Blood Glucose deficiency co-treated with Particulate Matter] results in decreased expression of GBP5 mRNA] (PMID 33729688)
- [dan-shen root extract co-treated with Andrographis paniculata extract] inhibits the reaction [[Oxygen deficiency co-treated with Blood Glucose deficiency co-treated with Particulate Matter] results in decreased expression of GBP7 mRNA] (PMID 33729688)
- [dan-shen root extract co-treated with Andrographis paniculata extract] results in increased expression of GDF3 mRNA (PMID 33729688)
- [dan-shen root extract co-treated with Andrographis paniculata extract] results in increased expression of GINS1 mRNA (PMID 33729688)
- [dan-shen root extract co-treated with Andrographis paniculata extract] results in increased expression of GPNMB mRNA (PMID 33729688)
- [dan-shen root extract co-treated with Andrographis paniculata extract] results in increased expression of GZMC mRNA (PMID 33729688)
- [dan-shen root extract co-treated with Andrographis paniculata extract] inhibits the reaction [[Oxygen deficiency co-treated with Blood Glucose deficiency co-treated with Particulate Matter] results in decreased expression of HERC6 mRNA] (PMID 33729688)
- [dan-shen root extract co-treated with Andrographis paniculata extract] results in increased expression of HLF mRNA (PMID 33729688)
- [dan-shen root extract co-treated with Andrographis paniculata extract] inhibits the reaction [[Oxygen deficiency co-treated with Blood Glucose deficiency co-treated with Particulate Matter] results in decreased expression of HMMR mRNA] (PMID 33729688)
- [dan-shen root extract co-treated with Andrographis paniculata extract] inhibits the reaction [[Oxygen deficiency co-treated with Blood Glucose deficiency co-treated with Particulate Matter] results in decreased expression of IER2 mRNA] (PMID 33729688)
- [dan-shen root extract co-treated with Andrographis paniculata extract] inhibits the reaction [[Oxygen deficiency co-treated with Blood Glucose deficiency co-treated with Particulate Matter] results in decreased expression of IFGGA4L mRNA] (PMID 33729688)
- [dan-shen root extract co-treated with Andrographis paniculata extract] inhibits the reaction [[Oxygen deficiency co-treated with Blood Glucose deficiency co-treated with Particulate Matter] results in decreased expression of IFI27L2B mRNA] (PMID 33729688)
- [dan-shen root extract co-treated with Andrographis paniculata extract] inhibits the reaction [[Oxygen deficiency co-treated with Blood Glucose deficiency co-treated with Particulate Matter] results in decreased expression of IFI35 mRNA] (PMID 33729688)
- [dan-shen root extract co-treated with Andrographis paniculata extract] inhibits the reaction [[Oxygen deficiency co-treated with Blood Glucose deficiency co-treated with Particulate Matter] results in decreased expression of IFI44 mRNA] (PMID 33729688)
- [dan-shen root extract co-treated with Andrographis paniculata extract] inhibits the reaction [[Oxygen deficiency co-treated with Blood Glucose deficiency co-treated with Particulate Matter] results in decreased expression of IFI44L mRNA] (PMID 33729688)
- [dan-shen root extract co-treated with Andrographis paniculata extract] inhibits the reaction [[Oxygen deficiency co-treated with Blood Glucose deficiency co-treated with Particulate Matter] results in decreased expression of IFI47 mRNA] (PMID 33729688)
- [dan-shen root extract co-treated with Andrographis paniculata extract] inhibits the reaction [[Oxygen deficiency co-treated with Blood Glucose deficiency co-treated with Particulate Matter] results in decreased expression of IFIT1 mRNA] (PMID 33729688)
- [dan-shen root extract co-treated with Andrographis paniculata extract] inhibits the reaction [[Oxygen deficiency co-treated with Blood Glucose deficiency co-treated with Particulate Matter] results in decreased expression of IFIT2 mRNA] (PMID 33729688)
- [dan-shen root extract co-treated with Andrographis paniculata extract] inhibits the reaction [[Oxygen deficiency co-treated with Blood Glucose deficiency co-treated with Particulate Matter] results in decreased expression of IFIT3 mRNA] (PMID 33729688)
- [dan-shen root extract co-treated with Andrographis paniculata extract] inhibits the reaction [[Oxygen deficiency co-treated with Blood Glucose deficiency co-treated with Particulate Matter] results in decreased expression of IGTP mRNA] (PMID 33729688)
- [dan-shen root extract co-treated with Andrographis paniculata extract] inhibits the reaction [[Oxygen deficiency co-treated with Blood Glucose deficiency co-treated with Particulate Matter] results in increased expression of and results in increased secretion of IL18 protein] (PMID 33729688)
- [dan-shen root extract co-treated with Andrographis paniculata extract] inhibits the reaction [[Oxygen deficiency co-treated with Blood Glucose deficiency co-treated with Particulate Matter] results in increased expression of and results in increased secretion of IL1A protein] (PMID 33729688)
- [dan-shen root extract co-treated with Andrographis paniculata extract] results in decreased expression of and results in decreased secretion of IL1B protein (PMID 33729688)
- [dan-shen root extract co-treated with Andrographis paniculata extract] inhibits the reaction [[Oxygen deficiency co-treated with Blood Glucose deficiency co-treated with Particulate Matter] results in increased expression of and results in increased secretion of IL33 protein] (PMID 33729688)
- [dan-shen root extract co-treated with Andrographis paniculata extract] inhibits the reaction [[Oxygen deficiency co-treated with Blood Glucose deficiency co-treated with Particulate Matter] results in increased expression of and results in increased secretion of IL6 protein] (PMID 33729688)
- [dan-shen root extract co-treated with Andrographis paniculata extract] inhibits the reaction [[Oxygen deficiency co-treated with Blood Glucose deficiency co-treated with Particulate Matter] results in decreased expression of IRF7 mRNA] (PMID 33729688)
- [dan-shen root extract co-treated with Andrographis paniculata extract] inhibits the reaction [[Oxygen deficiency co-treated with Blood Glucose deficiency co-treated with Particulate Matter] results in decreased expression of IRGM mRNA] (PMID 33729688)
- [dan-shen root extract co-treated with Andrographis paniculata extract] inhibits the reaction [[Oxygen deficiency co-treated with Blood Glucose deficiency co-treated with Particulate Matter] results in decreased expression of ISG15 mRNA] (PMID 33729688)
- [dan-shen root extract co-treated with Andrographis paniculata extract] inhibits the reaction [[Oxygen deficiency co-treated with Blood Glucose deficiency co-treated with Particulate Matter] results in decreased expression of KIF11 mRNA] (PMID 33729688)
